Redox cycling of a chemical by mitochondria leads to degeneration of nigrostriatal dopaminergic neurons (part 2 of 2)
Empirical support
The empirical support provides evidence that the KEup is linked to KEdown. With PQ, as the only available chemical tool, the strength of this relationship is limited by the fact that the large majority of studies are conducted at !xed doses and single time-point descriptive assessment. This affected the dose response and incidence concordance analysis and the overall concordance for empirical support was considered moderate. The empirical support in-vivo is mainly provided by studies conducted with PQ in rodents species and drosophila aimed to model PD. In vitro the concentration-response concordance was more evident.
Table 5 - Empirical support for the KERs; WoE analysis
Empirical support for KERs | Does the empirical evidence support that a change in the KEup leads to an appropriate change in the KEdown? Does KEup occur at lower doses and earlier time points than KEdown and is the incidence of KEup higher than that for KEdown? Are inconsistencies in empirical support cross taxa, species and stressors that don’t align with expected pattern of hypothesised AOP? | Strong: Multiple studies showing dependent change in both exposure to a wide range of specific stressors (extensive evidence for temporal, dose–response and incidence concordance) and no or few critical data gaps or conflicting data | Moderate: Demonstrated dependent change in both events following exposure to a small number of specific stressors and some evidence inconsistent with expected pattern that can be explained by factors such as experimental design, technical considerations, differences among laboratories, etc | Weak: Limited or no studies reporting dependent change in both events following exposure to a specific stressor (i.e. endpoints never measured in the same study or not at all); and/or significant inconsistencies in empirical support across taxa and species that don’t align with expected pattern for hypothesised AOP
MIE to KE1 | Moderate | With the chemical tool paraquat, studies are mainly conducted at !xed doses and dose relationships studies are very limited for the O2 production, which is relevant for the intra MIE dose relationship (Cantu et al., 2011; Mitra et al. 2011; Dranka et al., 2012; Huang et al., 2012; Rodriguez-Rocha et al., 2013; De Oliveira et al., 2016). However, intra KE1 dose relationship is observable for ROS production/lipid peroxidation using the same stressor compound (McCormack et al., 2005; Mitra et al., 2011; Lopert et al., 2012; de Oliveira et al., 2016). In-vitro, high concentrations of PQ showing activation of the MIE are showing the most pronounced ROS production indicating that a concordance in dose and response relationship exists between the MIE and KE1 and cell death (Chau et al., 2009; Lopert et al., 2012; Rodriguez-Rocha et al. 2013; de Oliveira et al., 2016). Temporal relationship between MIE and KE1 is indistinguishable due to the fast conversion of O2 to H2O2 and other ROS species (Cohen and Doherty, 1987). However, when considering cell death as the observational end point, a dose response and time concordance exists. PQ (0.1–1 mM) induces O2- and H2O2 production within minutes in isolated mitochondria and mitochondrial brain fraction (Castello et al., 2007; Cocheme and Murphy, 2008), while in cells this process is detectable after 4–6 h from the exposure (Cantu et al., 2011; Dranka et al. 2012; Huang et al., 2012; Rodriguez-Rocha et-al., 2013). At these time points no death is generally detected. In-vivo, there is limited evidence of intra MIE dose relationship with paraquat and temporal concordance cannot be de!ned as the experiments are conducted at single time point descriptive assessment (Mitra et al., 2011). However, circumstantial evidences are supported by the knowledge on the chronic and progressive nature of parkinsonian syndromes
KE1 to KE2 | Low | Evidence is provided that exposure to PQ and deficiency of DJ-1 might cooperatively induce mitochondrial dysfunction resulting in ATP depletion and contribute to proteasome dysfunction in mouse brain (Yang et al., 2007). Moreover, exacerbation of Paraquat effect on the autophagic degradation pathway is observed in an in vitro system with silenced DJ-1 (Gonzalez-Polo et al., 2009). In C57BL/6J mice 10 mg/kg i.p. for 1–5 doses, increased level of lipid peroxides in ventral midbrain was associated impaired proteostasis (Prasad et al., 2007) Temporal and dose concordance cannot be elaborated from in vivo studies as they are conducted at the same dose and observational time-point. However, in vitro studies are indicative of a temporal and concentration concordance, evidencing concentration-and/or time-dependent effects on mitochondrial and proteasome functions (Ding and Keller, 2001; Yang and Tiffany-Castiglioni, 2007)
KE2 to KE3 | Moderate | The empirical support linking impaired proteostasis with degeneration of DA neurons of the nigrostriatal pathway comes from post-mortem human evidences in PD patients supporting a causative link between the two key events.. With paraquat, a response concordance was observed in multiple in vivo studies (Manning-Bog, 2003; Fernagut, 2007; Mitra, 2011). Temporal and dose concordance cannot be elaborated from these studies as they are conducted at the same dose and observational time-point. Some inconsistencies were observed, i.e. partial effect on proteasomal inhibition which is likely due to compensatory effects and/or lower toxicity of PQ when compared to other chemical stressor (e.g. rotenone, MPTP) In vivo studies with Paraquat are showing a more relevant effect on the ALP and a-synuclein overexpression with a less evident effect on proteasome inhibition. A dose and temporal concordance was more consistently observed in in vitro studies (Gonzalez-Polo, 2009; Chinta, 2010)
KE3 to AO | Moderate to low | PQ is reported to induce motor de!cits and loss of nigral dopaminergic neurons in a dose-(Brooks et al., 1999) and age (Thiruchelvam et al., 2003) dependent manner. The concomitant observation of dopaminergic neuronal loss and parkinsonian motor symptoms has been con!rmed by other authors (Cicchetti et al., 2005; Prasad et al., 2009; Mitra et al., 2011). However, at similar doses and experimental design a number of inconsistencies or lack of reproducibility were noted and described in the uncertainties (Smyne et al., 2016). In human (and animal models using rotenone and MPTP), motor symptoms are expected to be clinically visible when striatal dopamine levels drop of approximately 80%, corresponding to a DA neuronal loss of approximately 60% (Bernheimer et al., 1973; Lloyd et al., 1975; Hornykiewicz et al., 1986; Jellinger et al., 2009). This threshold of pathological changes was only achieved when paraquat was administered directly in the SN and the link between neuronal loss and clinical symptoms was empirically consolidated by the following treatment with apomorphine or the concomitant treatment with the MAOB inhibitors (Liou, 1996, 2001). When different routes of administration were applied, neuronal loss was below this pathological threshold, not consistently related to drop in striatal DA and motor symptoms were only occasionally observed (Smyne et al., 2016). Some methodological biases can explain the inconsistency in the lack of reproducibility observed for some experiments conducted in-vivo with the chemical stressor PQ (Smyne et al., 2016); however, when considering the multiple factors associated with host susceptibility and the complexity of the local disposition of PQ i.e. concentration and activation of PQ in the SNpc and striatum, the biological variability can account for the different outcomes observed in the studies

Known modulating factors:
Modulating Factor (MF) | Influence or Outcome | KER(s) involved
mitochondrial manganese superoxide dismutase (MnSOD), mitochondrial Cu superoxide dismutase (CuSOD) , mitochondrial Zn superoxide dismutase (ZnSOD), glutathione peroxidase (GPX1 and GPX4) and peroxiredoxin (Prx), Coenzyme Q | Antioxydant enzymes, preserve mitochondrial integrity | 3629 3650

Quantitative considerations:
The quantitative understanding of this AOP includes evidence of response–response relationship and the identi!cation of a putative threshold effect. This is because the triggering effect at MIE level was explored in only few studies and the reproducibility of the KE 3 is likely depending by multiple host susceptibility factors. More evidence exists that an increase from 200% to 600% of lipid peroxidation (endpoint of KE1) in DA neuronal cells can be used as a probabilistic threshold triggering the degeneration of DA neurons of the nigrostriatal pathway. In line with others chemical tools that can induce DA neuronal loss through different MIE (i.e. rotenone and MPTP), for the identi!cation of the AO the design of the in-vivo studies should be tailored as to a MIE which leads to a long-lasting perturbation of the KEs. This provides the most specific and definite context to trigger neuronal death in vivo. A major hurdle for this AOP is represented by the AO. With PQ, the low level of reported DA neuronal loss (ca. 20–30%) is not expected to induce parkinsonian motor symptoms and essentiality data (i.e. recovery of motor symptoms following treatment with DA) is limited. Moving from a qualitative AOP to quantitative AOP would need a clear understanding of effect thresholds for the different KEs.
Table 6 - Concordance table for the tool compound paraquat
Dose/concentration at the target site | MIE | KE1 - Elevetad mitochondrial ROS, dysfunction | KE2 - Impaired, proteostasis | KE3- Degeneration of DA neurons of nigrostriatal pathway | AO - Parkinsonian motor symptoms
0.78 uM brain concentration [1 and 2] | No data | 200% increase in lipid peroxidation [4] | No data | No effect [4] | No data
Below 3 uM (intended as a cumulative concentration; 8 doses) [8] | 42% increase in SOD activity [8] | No data | | 10% decrease in TH+ neurons [8] | No data
3–10 uM (cumulative concentration after multiple doses) [1 and 2] | 75% increase in SOD activity [8] | 500–600% (cumulative effect) lipid peroxidation [2, 4] | 50% increase in 20S proteasome fraction at 24 h [2] Intracellular deposits of a-synuclein in 30% of DA neurons [6] 50% increase in a-synuclein expression [8] | 30–50% (cumulative effect) decrease in TH+ neurons [2,4, 6, 7, 8] | Motor impairment [2, 8, 10]
References: Breckenridge 2013 [1]; Prasad 2007 and 2009 [2]; Castello 2007 [3]; Mc Cormack 2005 [4]; Cantu 2011 [5]; Manning-Bog 2003 [6]; Fernagut 2007 [7]; Mitra 2011 [8]; Yang 2007 [9]; Brooks 1999 [10].

Potential applications:
Regulatory considerations
The AOP is a conceptual framework to mechanistically understand apical hazards. The AO, parkinsonian motor symptoms, is an apical endpoint that can be explored and quantified in the regulatory toxicology studies conducted in experimental laboratory animals. Motor deficit endpoints, and their relevance to parkinsonian disorders and PD are a matter of intensive discussion in the scientific community. The use of rodent models for assessment of parkinsonian/PD-associated motor deficits was even put into question. Although rodent motor output can only hardly be correlated with the human motor output repertoire, the adverse outcome of the present AOP was explicitly focused on alterations in motor output associated with parkinsonian conditions. Indeed, this AOP does not claim that motor de!cits included herein re"ect the complexity of the human disease.
It is also noteworthy that decrease in neuronal cell count is also an apical regulatory endpoint explorable and quanti!able in experimental studies conducted in vivo; if the appropriate areas of the brain are sampled and properly evaluated. A statistically signi!cant decrease in DA neuronal cell count is considered an adverse event, regardless of the concomitant presence of motor symptoms. This has to be taken into consideration for the potential regulatory applications of this AOP and for the sensibility of the method applied to capture the KE/apical endpoint/hazard. If the intention is to use
Potential applications
This AOP was developed in order to evaluate the biological plausibility that the adverse outcome i.e.parkinsonian motor de!cits, is linked to the selected MIE. By means of using a human health outcome from epidemiological studies and meta-analysis, the authors intend to embed the AO in the process of hazard identi!cation and identification of risk factors.
In addition, this AOP can be used to support identification of data gap that can be required or explored when a chemical substance is affecting the pathway or provide recommendation on the most adequate study design that can be applied to investigate the apical endpoints. It is important to note that, although the AO is defined in this AOP as parkinsonian motor de!cits, degeneration of DA neurons is already per se an adverse event even in situations where is not leading to parkinsonian motor deficits or clinical signs indicative of a central effect, and this should be taken into consideration for the regulatory applications of this AOP. In addition, this AOP can inform on the identifications of in vitro methods that can be developed for an integrated approach to testing and assessment (IATA) based on in vitro neurotoxicity assays complementary to in vivo assays.

References:
Andreyev AY1, Kushnareva YE, Starkov AA, 2005. Mitochondrial metabolism of reactive oxygen species. Biochemistry (Mosc), 70, 200–214.
Barlow BK, Richfield EK, Cory-Slechta DA, Thiruchelvam M, 2004. A fetal risk factor for Parkinson’s disease. Developmental Journal of Neuroscience, 26, 11–23. Epub 2004/10/29. doi: DNE2004026001011 [pii] 10.1159/ 000080707 [doi]. PubMed PMID: 15509894.
Bernheimer H, Birkmayer W, Hornykiewicz O, Jellinger K, Seitelberger F, 1973. Brain dopamine and the syndromes of Parkinson and Huntington. Clinical, Morphological and Neurochemical Correlations. Journal of the Neurological Sciences, 20, 415–455.
Betarbet R, Sherer TB, MacKenzie G, Garcia-Osuna M, Panov AV, Greenamyre JT, 2000. Chronic systemic pesticide exposure reproduces features of Parkinson’s disease. Nature Journal of Neuroscience, 3, 1301–1306.
Betarbet R, Canet-Aviles RM, Sherer TB, Mastroberardino PG, Mc Lendon C, Kim JH, Lund S, Na HM, Taylor G Bence NF, Kopito R, Seo BB, Yagi T, Yagi A, Klinfelter G, Cookson MR, Greenmyre JT, 2006. Intersecting pathways to neurodegeneration in Parkinson’s disease: effects of the pesticide rotenone on DJ-1, a-synuclein,
and the ubiquitin-proteasome system. Neurobiology Disease, 22, 404–420.
Bingol B, Tea JS, Phu L, Reichelt M, Bakalarski CE, Song Q, Foreman O, Kirkpatrick DS, Sheng M, 2014. The mitochondrial deubiquitinase USP30 opposes parkin-mediated mitophagy. Nature, 510, 370–375. doi: 10.1038/ nature13418
Brown GC, Bal-Price A, 2003. In"ammatory neurodegeneration mediated by nitric oxide, glutamate, and mitochondria. Molecular Neurobiology, 27, 325–355.
Breckenridge CB, Sturgess NC, Butt M, Wolf JC, Zadory D, Beck M, Mathews JM, Tisdel MO, Minnema D, Travis KZ,Cook AR, Botham PA, Smith LL, 2013. Pharmacokinetic, neurochemical, stereological and neuropathological studies on the potential effects of paraquat in the substantia nigra pars compacta and striatum of male C57BL/ 6J mice. Neurotoxicology, 37, 1–14. doi: 10.1016/j.neuro.2013.03.005
Brooks AI, Chadwick CA, Gelbard HA, Cory-Slechta DA, Federoff HJ, 1999. Paraquat elicited neurobehavioral syndrome caused by dopaminergic neuron loss. Brain Research, 823, 1–10.
Cantu D, Fulton RE, Drechsel DA, Patel M, 2011. Mitochondrial aconitase knockdown attenuates paraquat-induced dopaminergic cell death via decreased cellular metabolism and release of iron and H2O2. Journal of Neurochemistry, 118, 79–92. doi: 10.1111/j.1471-4159.2011.07290.x
Castello PR, Drechsel DA, Patel M, 2007. Mitochondria are a major source of paraquat-induced reactive oxygen species production in the brain. Journal of Biological Chemistry, 282, 14186–14193.
Chao CC, Hu S, Peterson PK, 1995. Glia, cytokines, and neurotoxicity. Critical ReviewsTM in Neurobiology, 9, 189– 205.
Chau KY, Korlipara LV, Cooper JM, Schapira AH, 2009. Protection against paraquat and A53T alpha-synuclein toxicity by cabergoline is partially mediated by dopamine receptors. Journal of the Neurological Sciences, 278, 44–53. doi: 10.1016/j.jns.2008.11.012
Chau KY, Cooper JM, Schapira AH, 2010. Rasagiline protects against alpha-synuclein induced sensitivity to oxidative stress in dopaminergic cells. Neurochemistry International, 57, 525–529. doi: 10.1016/j.neuint.2010. 06.017
Choi HS, An JJ, Kim SY, Lee SH, Kim DW, Yoo KY, Won MH, Kang TC, Kwon HJ, Kang JH, Cho SW, Kwon OS, Park J, Eum WS, Choi SY, 2006. PEP-1-SOD fusion protein efficiently protects against paraquat-induced dopaminergic neuron damage in a Parkinson disease mouse model. Free Radical Biology and Medicine, 41, 1058–1068.
Chou AP, Li S, Fitzmaurice AG, Bronstein JM, 2010. Mechanisms of rotenone-induced proteasome inhibition. NeuroToxicology, 31, 367–372.
Cicchetti F, Lapointe N, Roberge-Tremblay A, Saint-Pierre M, Jimenez L, Ficke BW, Gross RE, 2005. Systemic exposure to paraquat and maneb models early Parkinson’s disease in young adult rats. Neurobiology of Disease, 20, 360–371.
Cocheme HM, Murphy MP, 2009. Chapter 22 The uptake and interactions of the redox cycler paraquat with mitochondria. Methods in Enzymology, 456, 395–417. doi: 10.1016/S0076-6879(08)04422-4
Cohen GM, d’Arcy Doherty M, 1987. Free radical mediated cell toxicity by redox cycling chemicals. British Journal of Cancer. Supplement, 8, 46–52.
Corasaniti MT, Defilippo R, Rodinho P, Nappi G, Nistic#o G, 1991. Oct-Dec Evidence that paraquat is able to cross the blood-brain barrier to a different extent in rats of various age. Functional Neurology, 6, 385–391.
Cristovao AC, Choi DH, Baltazar G, Beal MF, Kim YS, 2009. The role of NADPH oxidase 1-derived reactive oxygen species in paraquat-mediated dopaminergic cell death. Antioxid Redox Signal, 11, 2105–2118. doi: 10.1089/ ARS.2009.2459
Czerniczyniec A, Lores-Arnaiz S, Bustamante J, 2013. Mitochondrial susceptibility in a model of paraquat neurotoxicity. Free Radical Research, 47, 614–623. doi: 10.3109/10715762.2013.806797
Czerniczyniec A, Lanza EM, Karadayian AG, Bustamante J, Lores-Arnaiz S, 2015. Impairment of striatal mitochondrial function by acute paraquat poisoning. Journal of Bioenergetics and Biomembranes, 47, 395–408. doi: 10.1007/s10863-015-9624-x
Dagda RK, Banerjee TD, Janda E, 2013. How Parkinsonian toxins dysregulate the autophagy machinery. International Journal of Molecular Sciences, 14, 22163–22189.
Dauer W, Kholodilov N, Vila M, Trillat AC, Goodchild R, Larsen KE, Staal R, Tieu K, Schmitz Y, Yuan CA, Rocha M, Jackson-Lewis V, Hersch S, Sulzer D, Przedborski S, Burke R, Hen R, 2002. Resistance of alpha -synuclein null mice to the parkinsonian neurotoxin MPTP. Proceedings of the National Academy of Sciences of the United
States of America, 99, 14524–14529.
Day BJ, Patel M, Calavetta L, Chang LY, Stamler JS, 1999. A mechanism of paraquat toxicity involving nitric oxide synthase. Proceedings of the National Academy of Sciences of the United States of America, 96, 12760–12765.
de Oliveira MR, Ferreira GC, Schuck PF, 2016. Protective effect of carnosic acid against paraquat-induced redox impairment and mitochondrial dysfunction in SH-SY5Y cells: role for PI3K/Akt/Nrf2 pathway. Toxicology in Vitro, 32, 41–54. doi: 10.1016/j.tiv.2015.12.005
Ding Q, Keller JN, 2001. Proteasome inhibition in oxidative stress neurotoxicity: implications for heat shock proteins. Journal of Neurochemistry. 77, 1010–1017.
Djukic M, Jovanovic MD, Ninkovic M, Stevanovic I, Curcic M, Topic A, Vujanovic D, Djurdjevic D, 2012. Intrastriatal pre-treatment with L-NAME protects rats from diquat neurotoxcity. Annals of Agricultural and Environmental Medicine, 19, 666–672.
Dranka BP1, Zielonka J, Kanthasamy AG, Kalyanaraman B. Alterations in bioenergetic function induced by Parkinson’s disease mimetic compounds: lack of correlation with superoxide generation. Journal of Neurochemistry, 122, 941–951. doi: 10.1111/j.1471-4159.2012.07836.x
Fei Q, McCormack AL, Di Monte DA, Ethell DW, 2008. Paraquat neurotoxicity is mediated by a Bak-dependent mechanism. Journal of Biological Chemistry, 283, 3357–3364. doi: 10.1074/jbc.M708451200
Fernagut PO, Fleming SM, Houston CB, Tetreaut NA, Salcedo L, Masliah E, Chesselet MF, 2007. Behavioural and histological consequences of paraquat intoxication in mice: effect of a-synuclein over expression. Synapse, 61, 991–1001.
Filograna R, Godena VK, Sanchez-Martinez A, Ferrari E, Casella L, Beltramini M, Bubacco L, Whitworth AJ, Bisaglia M, 2016. SOD-mimetic M40403 is protective in cell and "y models of paraquat toxicity: implications for Parkinson disease. Journal of Biological Chemistry, pii: jbc.M115.708057.
Fornai F, Schl€uter OM, Lenzi P, Gesi M, Ruffoli R, Ferrucci M, Lazzeri G, Busceti CL, Pontarelli F, Battaglia G, Pellegrini A, Nicoletti F, Ruggieri S, Paparelli A, S€udhof TC, 2005. Parkinson-like syndrome induced by continuous MPTP infusion: convergent roles of the ubiquitinproteasome system and _a-synuclein. Proceedings of the National Academy of Sciences, 102, 3413–3418.
Freed CR, Breeze RE, Rosenberg NL, Schneck SA, Wells TH, Barrett JN, Grafton ST, Huang SC, Eidelberg D, Rottenberg DA, 1990. Transplantation of human fetal dopamine cells for Parkinson’s disease. Results at 1 year. Archives of Neurology, 47, 505–512.
Fujita KA, Ostaszewski M, Matsuoka Y, Ghosh S, Glaab E, Trefois C, Crespo I, Perumal TM, Jurkowski W, Antony PM, Diederich N, Buttini M, Kodama A, Satagopam VP, Eifes S, Del Sol A, Schneider R, Kitano H, Balling R, 2014. Integrating pathways of Parkinson’s disease in a molecular interaction map. Molecular Neurobiology, 49, 88–102.
Gandhi S, Wood-Kaczmar A, Yao Z, et al., PINK1-associated Parkinson’s disease is caused by neuronal vulnerability to calcium-induced cell death. Molecular Cell, 33, 627–638.
Garcia-Garcia A, Anandhan A, Burns M, Chen H, Zhou Y, Franco R, 2013. Impairment of Atg5-dependent autophagic "ux promotes paraquat- and MPP+-induced apoptosis but not rotenone or 6-hydroxydopamine toxicity. Toxicological Sciences, 136, 166–182. doi: 10.1093/toxsci/kft188
Gonzalez-Polo RA, Niso-Santano M, Ortiz-Ortiz MA, G!omez-Mart!ın A, Mor!an JM, Garc!ıa-Rubio L, Francisco-Morcillo J, Zaragoza C, Soler G, Fuentes JM, 2007. Inhibition of paraquat-induced autophagy accelerates the apoptotic cell death in neuroblastoma SH-SY5Y cells. Toxicological Sciences, 97, 448–458.
Gonzalez-Polo R, Niso-Santano M, Mor!an JM, Ortiz-Ortiz MA, Bravo-San Pedro JM, Soler G, Fuentes JM, 2009. Silencing DJ-1 reveals its contribution in paraquat-induced autophagy. Journal of Neurochemistry, 109, 889–898.
Han F, Baremberg D, Gao J, Duan J, Lu X, Zhang N, Chen Q, 2015. Development of stem cell-based therapy for Parkinson’s disease. Translational Neurodegeneration, 4, 16.
Henderson BT, Clough CG, Hughes RC, Hitchcock ER, Kenny BG, 1991. Implantation of human fetal ventral mesencephalon to the right caudate nucleus in advanced Parkinson’s disease. Archives of Neurology, 48, 822–827.
Hinerfeld D, Traini MD, Weinberger RP, Cochran B, Doctrow SR, Harry J, Melov S, 2004. Endogenous mitochondrial oxidative stress: neurodegeneration, proteomic analysis, specific respiratory chain defects, and ef!cacious antioxidant therapy in superoxide dismutase 2 null mice. Journal of Neurochemistry, 88, 657–667.
Hirsch EC, Hunot S, 2009. Neuroin"ammation in Parkinson’s disease: a target for neuroprotection? Lancet Neurology, 8, 382–397. doi: 10.1016/S1474-4422(09)70062-6
Hornykiewicz O, Kish SJ, Becker LE, Farley I, Shannak K, 1986. Brain neurotransmitters in dystonia musculorum deformans. New England Journal of Medicine, 315, 347–353.
Horowitz MP, Greenamyre JT, 2010. Gene-environment interactions in parkinson’s disease: the importance of animal modelling. Clinical Pharmacology & Therapeutics, 88, 467–474.
Huang CL, Lee YC, Yang YC, Kuo TY, Huang NK, 2012. Minocycline prevents paraquat-induced cell death through attenuating endoplasmic reticulum stress and mitochondrial dysfunction. Toxicology Letters, 209, 203–210. doi: 10.1016/j.toxlet.2011.12.021
Jellinger AK, 2009. A critical evaluation of current staging of a-synuclein pathology in Lewy body disorders. Biochemica and Biophysica Acta, 1972, 730–740.
Jiao Y, Lu L, Williams RW, Smeyne RJ, 2012. Genetic dissection of strain dependent paraquat-induced neurodegeneration in the substantia nigra pars compacta. Public Library of Science (PLoS ONE), 7, e29447. doi: 10.1371/journal.pone.0029447
Jimenez-Del-Rio M, Guzman-Martinez C, Velez-Pardo C, 2010. The effects of polyphenols on survival and locomotor activity in Drosophila melanogaster exposed to iron and paraquat. Neurochemical Research, 35, 227–238.
Jones BC, Huang X, Mailman RB, Lu L, Williams RW, 2014. The perplexing paradox of paraquat: the case for hostbased susceptibility and postulated neurodegenerative effects. Journal of Biochemical and Molecular Toxicology, 28, 191–197. doi: 10.1002/jbt.21552
Kang MJ, Gil SJ, Lee JE, Koh HC, 2010. Selective vulnerability of the striatal subregions of C57BL/6 mice to paraquat. Toxicology Letters, 195, 127–134. doi: 10.1016/j.toxlet.2010.03.011
Kirby K, Hu J, Hilliker AJ, Phillips JP, 2002. RNA interference-mediated silencing of Sod2 in Drosophila leads to early adult-onset mortality and elevated endoge-nous oxidative stress. Proceedings of the National Academy of Sciences of the United States of America, 99, 16162–16167.
Kirk D, Rosenblad C, Burger C, Lundberg C, Johansen TE, Muzyczka N, Mandel R, Bijorklund A, 2002. Parkinsonlike neurodegeneration induced by targeted overexpression of a-synuclein in the nigrostriatal system. 22, 2780–2791.
Kirk D, Annett L, Burger C, Muzyczka N, Mandel R, Bijorklund A, 2003. Nigrostriatal a-synucleinopathy induced by viral vector-mediated overexpression of human a-synuclein: a new primate model of parkinson’s disease. Proceedings of the National Academy of Sciences, 100, 2884–2889.
Klein RL, King MA, Hamby ME, Meyer EM, 2002. Dopaminergic cell loss induced by human A30P a-synuclein gene transfer to the rat substantia nigra. Human Gene Therapy, 13, 605–612.
Koller WC, 1992. When does Parkinson’s disease begin? Neurology, 42(4 Suppl 4), 27–31.
Kraft AD, Harry GJ, 2011. Features of microglia and neuroin"ammation relevant to environmental exposure and neurotoxicity. International Journal of Environmental Research and Public Health, 8, 2980–3018.
Khwaja M, McCormack A, McIntosh JM, Di Monte DA, Quik M, 2007. Nicotine partially protects against paraquatinduced nigrostriatal damage in mice; link to alpha6beta2* nAChRs. Journal of Neurochemistry, 100, 180–190. doi: 10.1111/j.1471-4159.2006.04177.x
Lauwers E, Debyser Z, Van Drope J, DeStrooper B, Nuttin B, 2003. Neuropathology and neurodegeneration in rodent brain induced by lentiviral vector-mediated overexpression of a-synuclein. Brain Pathology, 13, 364–372.
Li X, Cheng CM, Sun JL, Li Z, Wu YI, 2005. Paraquat induces selective dopaminergic nigrostriatal degeneration in aging C57BL/6J mice. Chinese Medical Journal, 118, 1357–1361.
Li H, Wu S, Wang Z, Lin W, Zhang C, Huang B, 2012. Neuroprotective effects of tert-butylhydroquinone on paraquat-induced dopaminergic cell degeneration in C57BL/6 mice and in PC12 cells. Archives of Toxicology,86, 1729–1740. doi: 10.1007/s00204-012-0935-y
Liang LP, Kavanagh TJ, Patel M, 2013. Glutathione de!ciency in Gclm null mice results in complex I inhibition anddopamine depletion following paraquat administration Toxicological Sciences, 134, 366–373. doi: 10.1093/toxsci/kft112
Liddell JR, Obando D, Liu J, Ganio G, Volitakis I, Mok SS, Crouch PJ, White AR, Codd R, 2013. Lipophilic adamantyl- or deferasirox-based conjugates of desferrioxamine B have enhanced neuroprotective capacity: implications for Parkinson disease. Free Radical Biology and Medicine, 60, 147–156.
Liou HH, Chen RC, Tsai YF, Chen WP, Chang YC, Tsai MC, 1996. Effects of paraquat on the substantia nigra of the Wistar rats: neurochemical, histological, and behavioral studies. Toxicology and Applied Pharmacology, 137, 34–41.
Liou HH, Chen RC, Chen TH, Tsai YF, Tsai MC, 2001. Attenuation of paraquat-induced dopaminergic toxicity on the substantia nigra by (-)-deprenyl in vivo. Toxicology and Applied Pharmacology, 172, 37–43.
Lloyd KG, Davidson L, Hornykiewicz O, 1975. The neurochemistry of Parkinson’s disease: effect of L-dopa therapy. Journal of Pharmacology and Experimental Therapeutics, 195, 453–464.
Lo Bianco C, Ridet JL, Deglon N, Aebischer P, 2002. Alpha-synucleopathy and selective dopaminergic neuron loss in a rat lentiviral-based model of Parkinson’s disease. Proceedings of the National Academy of Sciences of the United States of America, 99, 10813–10818.
Lopert P, Day BJ, Patel M, 2012. Thioredoxin reductase de!ciency potentiates oxidative stress, mitochondrial dysfunction and cell death in dopaminergic cells. Public Library of Science (PLoS ONE), 7, e50683. doi: 10.1371/journal.pone.0050683
Lopez-Lozano JJ, Bravo G, Abascal J, 1991. Grafting of perfused adrenal medullary tissue into the caudate nucleus of patients with Parkinson’s disease. Clinica Puerta de Hierro Neural Transplantation Group. Journal of Neurosurgery, 75, 234–243.
Malkus KA, Tsika E, Ischiropoulos H, 2009. Oxidative modi!cations, mitochondrial dysfunction, and impaired protein degradation in Parkinson’s disease: how neurons are lost in the Bermuda triangle. Molecular Neurodegeneration, 4, 24. doi: 10.1186/1750-1326-4-24
Mangano EN, Litteljohn D, So R, Nelson E, Peters S, Bethune C, et al., 2012. Interferon-gamma plays a role in paraquat-induced neurodegeneration involving oxidative and proin"ammatory pathways. Neurobiology of Aging, 33, 1411–1426.
Mangano EN, Hayley S, 2009. In"ammatory priming of the substantia nigra in"uences the impact of later paraquat exposure: Neuroimmune sensitization of neurodegeneration. Neurobiology of Aging, 30, 1361–1378. doi: 10.1016/j.neurobiolaging.2007.11.020
Mangano EN, Peters S, Litteljohn D, So R, Bethune C, Bobyn J, et al., 2011. Granulocyte macrophage-colony stimulating factor protects against substantia nigra dopaminergic cell loss in an environmental toxin model of Parkinson’s disease. Neurobiology of Disease, 43, 99–112. doi: 10.1016/j.nbd.2011.02.011
Manning-Bog AB, McCormack AL, Purisai MG, Bolin LM, Di Monte DA, 2003. Alpha-synuclein overexpression protects against paraquat-induced neurodegeneration. Journal of Neuroscience, 23, 3095–3099.
Mason RP, 1990. Redox cycling of radical anion metabolites of toxic chemicals and drugs and the Marcus theory of electron transfer. Environmental Health Perspectives, 87, 237–243.
Matsuda N, Tanaka K, 2010. Does impairment of the ubiquitin-proteasome system or the autophagy-lysosome pathway predispose individuals to neurodegenerative disorders such as Parkinson’s disease? Journal of Alzheimer’s Disease, 19, 1–9. doi: 10.3233/JAD-2010-1231
McCarthy S, Somayajulu M, Sikorska M, Borowy-Borowski H, Pandey S, 2004. Paraquat induces oxidative stress
and neuronal cell death; neuroprotection by water-soluble Coenzyme Q10. Toxicology and Applied Pharmacology, 201, 21–31.
McCormack AL, Thiruchelvam M, Manning-Bog AB, Thiffault C, Langston JW, Cory-Slechta DA, Di Monte DA, 2002. Environmental risk factors and Parkinson’s disease: selective degeneration of nigral dopaminergic neurons caused by the herbicide paraquat. Neurobiology of Disease, 10, 119–127.
McCormack AL, Di Monte DA, 2003. Effects of L-dopa and other amino acids against paraquat-induced nigrostriataldegeneration. Journal of Neurochemistry, 85, 82–86.
McCormack AL1, Atienza JG, Johnston LC, Andersen JK, Vu S, Di Monte DA, 2005. Role of oxidative stress in paraquat-induced dopaminergic cell degeneration. Journal of Neurochemistry, 93, 1030–1037.
McCormack AL, Atienza JG, Langston JW, Di Monte DA, 2006. Decreased susceptibility to oxidative stress underlies the resistance of speci!c dopaminergic cell populations to paraquat-induced degeneration. Journal of Neuroscience, 141, 929–937.
McNaught KS, Jenner P, 2001. Proteasomal function is impaired in substantia nigra in Parkinson’s disease. Journal of Neuroscience Letters, 297, 191–194.
McNaught KS, Belizaire R, Isacson O, Jenner P, Olanow CW, 2003. Altered proteasomal function in sporadic Parkinson’s disease. Experimental Neurology, 179, 38–46.
McNaught KS, Perl DP, Brownell AL, Olanow CW, 2004. Systemic exposure to proteasome inhibitors causes a progressive model of Parkinson’s disease. Annals of Neurology, 56, 149–162.
Minnema DJ, Travis KZ, Breckenridge CB, Sturgess NC, Butt M, Wolf JC, Zadory D, Beck MJ, Mathews JM, Tisdel
MO, Cook AR, Botham PA, Smith LL, 2014. Dietary administration of paraquat for 13 weeks does not result in a loss of dopaminergic neurons in the substantia nigra of C57BL/6J mice. 68, 250–258.
Mitra S, Chakrabarti N, Bhattacharyy A, 2011. Differential regional expression patterns of a-synuclein, TNF-a, and IL-1b; and variable status of dopaminergic neurotoxicity in mouse brain after Paraquat treatment. Journal of Neuroinflammation, 8, 163.
Mockett RJ, Bayne AC, Kwong LK, Orr WC, Sohal RS, 2003. Ectopic expression of catalase in Drosophila mitochondria increases stress resistance but not longevity. Free Radical Biology and Medicine, 34, 207–217.
Moore DJ, West AB, Dawson VL, Dawson TM, 2005. Molecular pathophysiology of Parkinson’s disease. Annual Review of Neuroscience, 28, 57–87.
Murphy MP, 2009. How mitochondria produce reactive oxygen species Biochemical Journal, 417, 1–13. doi: 10.1042/BJ20081386
Muthukumaran K, Leahy S, Harrison K, Sikorska M, Sandhu JK, Cohen J, Keshan C, Lopatin D, Miller H, Borowy-Borowski H, Lanthier P, Weinstock S, Pande S, 2014. Orally delivered water soluble Coenzyme Q10 (Ubisol-Q10) blocks on-going neurodegeneration in rats exposed to paraquat: potential for therapeutic application in Parkinson’s disease. Journal of Neuroscience, 15, 21.
Nisar R, Hanson PS, He L, Taylor RW, Blain PG, Morris CM, 2015. Diquat causes caspase-independent cell death in SH-SY5Y cells by production of ROS independently of mitochondria. Archives of Toxicology, 89, 1811–1825. doi: 10.1007/s00204-015-1453-5
Nuber S, Tadros D, Fields J, Overk CR, Ettle B, Kosberg K, Mante M, Rockenstein E, Trejo M, Masliah E, 2014. Environmental neurotoxic challenge of conditional alpha-synuclein transgenic mice predicts a dopaminergic olfactory-striatal interplay in early PD. Acta Neuropathologicaogica, 127, 477–494. doi: 10.1007/s00401-014-1255-5
Obeso JA, Rodr!ıguez-Oroz MC, Rodr!ıguez M, Lanciego JL, Artieda J, Gonzalo N, Olanow CW, 2000. Pathophysiology of the basal ganglia in Parkinson’s disease. Trends in Journal of Neurosciences, 23(10 Suppl), S8–S19.
Ossowska K, Wardas J, Kuter K, Nowak P, Dabrowska J, Bortel A, Labus Ł, Kwieci!nski A, Krygowska-Wajs A, Wolfarth S, 2005. In"uence of paraquat on dopaminergic transporter in the rat brain. Pharmacological Reports, 57, 330–335.
Ossowska K, Wardas J, Smialowska M, Kuter K, Lenda T, Wieronska JM, Zieba B, Nowak P, Dabrowska J, Bortel A, Kwiecinski A, Wolfarth S, 2005. A slowly developing dysfunction of dopaminergiv nigrostriatal neurons induced by long-term paraquat administration in rats: an animal model of preclinical stages of Parkinson’s disease.
Pan T, Kondo S, Le W, Jankovic J, 2008. The role of autophagy-lysosome pathway in neurodegeneration associated with Parkinson’s disease. Brain, 131, 1969–1978.
Patel S, Singh V, Kumar A, Gupta YK, Singh MP, 2006. Status of antioxidant defense system and expression of toxicant responsive genes in striatum of maneb- and paraquat-induced Parkinson’s disease phenotype in mouse: mechanism of neurodegeneration. Brain Research, 1081, 9–18.
Peng J, Stevenson FF, Doctrow SR, Andersen JK, 2005. Superoxide dismutase/catalase mimetics are neuroprotective against selective paraquat-mediated dopaminergic neuron death in the substantial nigra: implications for Parkinson disease. Journal of Biological Chemistry, 280, 29194–29198.
Peschanski M, Defer G, N’Guyen JP, Ricol! F, Monfort JC, Remy P, Geny C, Samson Y, Hantraye P, Jeny R, 1994.Bilateral motor improvement and alteration of L-dopa effect in two patients with Parkinson’s disease following intrastriatal transplantation of foetal ventral mesencephalon. Brain, 117(Pt 3), 487–499.
Powers ET, Morimoto RI, Dillin A, Kelly JW, Balch WE, 2009. Biological and chemical approaches to diseases of proteostasis de!ciency. Annual Review of Biochemistry, 78, 959–991.
Prasad K, Winnik B, Thiruchelvam MJ, Buckley B, Mirochnitchenko O, Rich!eld EK, 2007. Prolonged toxicokinetics and toxicodynamics of paraquat in mouse brain. Environmental Health Perspectives, 115, 1448–1453.
Prasad K, Tarasewicz E, Mathew J, Strickland PA, Buckley B, Richardson JR, Rich!eld EK, 2009. Toxicokinetics and toxicodynamics of paraquat accumulation in mouse brain. Experimental Neurology, 215, 358–367. doi: 10.1016/j.expneurol.2008.11.003
Purisai MG, McCormack AL, Cumine S, Li J, Isla MZ, Di Monte DA, 2007. Microglial activation as a priming event leading to paraquat-induced dopaminergic cell degeneration. Neurobiology of Disease, 25, 392–400.
Rappold PM, Cui M, Chesser AS, Tibbett J, Grima JC, Duan L, Sen N, Javitch JA, Tieu K, 2011. Paraquat neurotoxicity is mediated by the dopamine transporter and organic cation transporter-3. Proceedings of the National Academy of Sciences of the United States of America, 108, 20766–20771. doi: 10.1073/pnas.1115141108
Rappold PM, et al., 2014. Drp1 inhibition attenuates neurotoxicity and dopamine release de!cits in vivo. Nature Communications, 5, 5244. doi: 10.1038/ncomms6244
Reynolds GP, Garrett NJ, 1986. Striatal dopamine and homovanillic acid in Huntington’s disease. Journal of Neural Transmission, 65, 151–155.
Richardson JR, Quan Y, Sherer TB, Greenamyre JT, Miller GW, 2005. Paraquat neurotoxicity is distinct from that of MPTP and rotenone. Toxicological Sciences, 88, 193–201.
Rodriguez-Rocha H, Garcia-Garcia A, Pickett C, Li S, Jones J, Chen H, Webb B, Choi J, Zhou Y, Zimmerman MC, Franco R, 2013. Compartmentalized oxidative stress in dopaminergic cell death induced by pesticides and complex I inhibitors: distinct roles of superoxide anion and superoxide dismutases. Free Radical Biology and Medicine, 61, 370–383. doi: 10.1016/j.freeradbiomed.2013.04.021
Rojo AI, Cavada C, de Sagarra MR, Cuadrado A, 2007. Chronic inhalation of rotenone or paraquat does not induce Parkinson’s disease symptoms in mice or rats. Experimental Neurology, 208, 120–126.
Rojo AI, Innamorato NG, Martin-Moreno AM, De Ceballos ML, Yamamoto M, Cuadrado A, 2010. Nrf2 regulates microglial dynamics and neuroin"ammation in experimental Parkinson’s disease. Glia, 58, 588–598.
Rubio-Perez JM, Morillas-Ruiz JM, 2012. A review: in"ammatory process in Alzheimer’s disease, role of cytokines. Scienti!cWorldJournal, 2012, 756357. doi: 10.1100/2012/756357
Sanders LH, Greenamayre TJ, 2013. Oxidative damage to macromolecules in human Parkinson’s disease and the rotenone model. Free Radical Biology and Medicine; 62, 11–120.
Selivanov VA1, Votyakova TV, Pivtoraiko VN, Zeak J, Sukhomlin T, Trucco M, Roca J, Cascante M, 2011. Reactive oxygen species production by forward and reverse electron "uxes in the mitochondrial respiratory chain. PLOS Computational Biology, 7, e1001115. doi: 10.1371/journal.pcbi.1001115
Sherer TB, Betarbet R, Testa CM, Seo BB, Richardson JR, Kim JH, et al., 2003. Mechanism of toxicity in rotenone models of Parkinson’s disease. Journal of Neuroscience, 23, 10756–10764.
Shimizu K, Ohtaki K, Matsubara K, Aoyama K, Uezono T, Saito O, Suno M, Ogawa K, Hayase N, Kimura K, Shiono H, 2001. Carrier-mediated processes in blood–brain barrier penetration and neural uptake of paraquat. Brain Research, 906, 135–142.
Slaughte MRr, Thakkar H, O’Brien PJ, 2002. Effect of diquat on the antioxidant system and cell growth in human neuroblastoma cells. Toxicology and Applied Pharmacology, 178, 63–70.
Smeyne RJ, Breckenridge CB, beck M, Jiao Y, Butt MT, Wolf J, Zadory D, Minnema D, Sturgess NC, Travis KZ, Cook AR, Smith LL, Botham PA, 2016. Assessment of the effects of MPTP and Paraquat on dopaminergic neurons and microglia in the substantia nigra pars compacta of C57BL/6 mice. Public Library of Science(PLOS ONE). doi:10.1371/journal.pone0164094
Somayajulu-Nitu M, Sandhu JK, Cohen J, Sikorska M, Sridhar TS, Matei A, Borowy-Borowski H, Pandey S, 2009. Paraquat induces oxidative stress, neuronal loss in substantia nigra region and parkinsonism in adult rats: neuroprotection and amelioration of symptoms by water-soluble formulation of coenzyme Q10. BMC Journal of Neuroscience, 10, 88. doi: 10.1186/1471-2202-10-88
Spencer DD, Robbins RJ, Naftolin F, Marek KL, Vollmer T, Leranth C, Roth RH, Price LH, Gjedde A, Bunney BS, 1992. Unilateral transplantation of human fetal mesencephalic tissue into the caudate nucleus of patients with Parkinson’s disease. New England Journal of Medicine, 327, 1541–1548.
Su C, Niu P, 2015. Low doses of single or combined agrichemicals induces a-synuclein aggregation in nigrostriatal system of mice through inhibition of proteasomal and autophagic pathways. International Journal of Clinical and Experimental Medicine, 8, 20508–20515.
Taetzsch T, Block ML, 2013. Pesticides, microglial NOX2, and Parkinson’s disease. Journal of Biochemical and Molecular Toxicology, 27, 137–149.
Tansey MG, Goldberg MS, 2009. Neuroinflammation in Parkinson’s disease: its role in neuronal death and implications for therapeutic intervention. Neurobiology of Disease, 37, 510–518. doi: 10.1016/j.nbd.2009.11.004
Thiruchelvam M, Brockel BJ, Rich!eld EK, Bags RB, Cory-Slechta DA, 2000a. Potential and preferential effects of combined paraquat and maneb on nigrostriatal dopamine system: environmental risk factor for Parkinson’s disease? Brain Research, 873, 225–234.
Thiruchelvam M, Rich!eld EK, Baggs RB, Tank AW, Cory-Slechta DA, 2000b. The nigrostriatal dopaminergic system as a preferential target of repeated exposures to combined paraquat and maneb: implications for Parkinson’s disease. Journal of Neuroscience, 20, 9207–9214.
Thiruchelvam M, McCormack A, Rich!eld EK, Baggs RB, Tank AW, Di Monte DA, Cory-Slechta DA, 2003. Agerelated irreversible progressive nigrostriatal dopaminergic neurotoxicity in the paraquat and maneb model of the Parkinson’s disease phenotype. European Journal of Neuroscience, 18, 589–600.
Thundyil J, Lim KL, 2015. DAMPs and neurodegeneration. Ageing Research Reviews, 24(Pt A), 17–28. doi: 10.1016/j.arr.2014.11.003
Tien Nguyen-nhu N, Knoops B, 2003. Mitochondrial and cytosolic expression of human peroxiredoxin 5 in Saccharomyces cerevisiae protect yeast cells from oxidative stress induced by paraquat. Federation of the European Biochemical Societies’s Letters (FEBS)ers, 544, 148–152.
Tieu K, 2011. A guide to neurotoxic animal models of Parkinson’s disease. Cold Spring Harbor Perspectives in Medicine, 1, a009316. doi: 10.1101/cshperspect.a009316
Tieu K, Imm J, 2014. Mitochondrial dynamics as potential therapeutic target for Parkinson’s disease? Advances in Clinical Neuroscience and Rehabilitation, 14, 6–8.
Turrens JF, 2003. Mitochondrial formation of reactive oxygen species. Journal of Physiology, 552(Pt 2), 335–344.
Van Remmen H, Qi W, Sabia M, Freeman G, Estlack L, Yang H, Mao Guo Z, Huang TT, Strong R, Lee S, Epstein CJ, Richardson A, 2004. Multiple de!ciencies in antioxidant enzymes in mice result in a compound increase in sensitivity to oxidative stress. Free Radical Biology and Medicine, 36, 1625–1634.
Watson MB, Nobuta H, Abad C, Lee SK, Bala N, Zhu C, et al., 2013. PACAP de!ciency sensitizes nigrostriatal dopaminergic neurons to paraquat-induced damage and modulates central and peripheral in"ammatory activation in mice. Journal of Neuroscience, 240, 277–286. doi: 10.1016/j.neuroscience.2013.03.002
Widdowson PS, Farnworth MJ, Upton R, Simpson MG, 1996. No changes in behaviour, nigro-striatal system neurochemistry or neuronal cell death following toxic multiple oral paraquat administration to rats. Human and Experimental Toxicology, 15, 583–591.
Widner H, Tetrud J, Rehncrona S, Snow B, Brundin P, Gustavii B, Bj€orklund A, Lindvall O, Langston JW, 1992. Bilateral fetal mesencephalic grafting in two patients with parkinsonism induced by 1-methyl-4-phenyl-1,2,3,6- tetrahydropyridine (MPTP). New England Journal of Medicine, 327, 1556–1563.
Wu XF, Block ML, Zhang W, Qin L, Wilson B, Zhang WQ, et al., 2005. The role of microglia in paraquat-induced dopaminergic neurotoxicity. Antioxidants & Redox Signaling, 7, 654–661.
Yadav S, Gupta SP, Srivastava G, Srivastava PK, Singh MP, 2012. Role of secondary mediators in caffeine-mediated neuroprotection in maneb- and paraquat-induced Parkinson’s disease phenotype in the mouse. Neurochemical Research, 37, 875–884.
Yang W, Tiffany-Castiglioni E, 2007. The bipyridyl herbicide paraquat induces proteasome dysfunction in human neuroblastoma SH-SY5Y cells. Journal of Toxicology and Environmental Health A, 70, 1849–1857.
Yang W, Chen L, Ding Y, Zhuang X, Kang UJ, 2007. Paraquat induces dopaminergic dysfunction and proteasome impairment in DJ-1-de!cient mice. Human Molecular Genetics, 16, 2900–2910.
Yao Z, Gandhi S, Burchell VS, Plun-Favreau H, Wood NW, Abramov AY, 2011. Cell metabolism affects selective vulnerability in PINK1-associated Parkinson’s disease. Journal of Cell Science, 124(Pt 24), 4194–4202. doi: 10.1242/jcs.088260
Yin L, Lu L, Prasad K, Rich!eld E, Unger EL, Xu J, jones BC, 2011. Genetic-based, differential susceptibility to paraquat neurotoxicity in mice. Neurotoxicology and Teratology, 33, 415–421.
Youdin MB, 2003. What have we learnt from CDNA microarray gene expression studies about the role of iron in MPTP-induced neurodegeneration and Parkinson’s disease. Journal of Neural Transmission, Supplementa. 65, 73–88.
Zaltieri M, Longhena F, Pizzi M, Missale C, Spano P, Bellucci A, 2015. Mitochondrial dysfunction and a-synuclein synaptic pathology in Parkinson’s disease: who’s on !rst? Journal of Parkinson’s Disease, 2015, 108029.